# CXADR
Organism: Homo sapiens

Complexes listed under this subunit:
- CXADR x2 [PDB; PDB:1eaj, PDB:1f5w]
- Car-Lnx2 complex: CXADR, LNX2 [Compleat; PMID 15979067]